Organism: Bacillus cereus (strain ZK / E33L)

Member: Coproheme decarboxylase, gene chdC (BCE33L5086), UniProt Q630L2, EC 1.3.98.5
  Fe-coproporphyrin III + 2 H2O2 + 2 H(+) => heme b + 2 CO2 + 4 H2O [RHEA:56516]
  Fe-coproporphyrin III + H2O2 + H(+) => harderoheme III + CO2 + 2 H2O [RHEA:57940]
  harderoheme III + H2O2 + H(+) => heme b + CO2 + 2 H2O [RHEA:57944]
  Cofactors: Fe-coproporphyrin III
  Function: Involved in coproporphyrin-dependent heme b biosynthesis. Catalyzes the decarboxylation of Fe-coproporphyrin III (coproheme) to heme b (protoheme IX), the last step of the pathway. The reaction occurs in a stepwise manner with a three-propionate intermediate.
  Evidence for the pathway: by sequence model
Member: Coproporphyrin III ferrochelatase 1, gene cpfC1 (BCE33L0987), UniProt Q63ES4, EC 4.99.1.9
  coproporphyrin III + Fe(2+) => Fe-coproporphyrin III + 2 H(+) [RHEA:49572]
  Location: Cytoplasm
  Evidence for the pathway: by sequence model
Member: Coproporphyrin III ferrochelatase 2, gene cpfC2 (BCE33L1054), UniProt Q63EK7, EC 4.99.1.9
  coproporphyrin III + Fe(2+) => Fe-coproporphyrin III + 2 H(+) [RHEA:49572]
  Location: Cytoplasm
  Evidence for the pathway: by sequence model

Pathway: protoheme biosynthesis (porphyrin-containing compound metabolism) in Bacillus cereus (strain ZK / E33L).
